Hypothesized model for actions of the cAMP-Epac-Rap1 signaling pathway at neuronal gap junctions
Under Construction: Building the Macromolecular Superstructure and Signaling Components of an Electrical Synapse. B. D. Lynn, et al. J Membr Biol. ;245(5-6):303-317. PMC3506381, Fig. 6

Hypothesized model for actions of the cAMP-Epac-Rap1 signaling pathway at neuronal gap junctions. The c-terminus PDZ domain ligand of Cx36 within different connexon hexamers are shown associating with ZO-1 and AF6. Association of ZO-1 and AF6 with each other is envisioned to result in clustering of connexons and maintenance of gap junction plaque integrity. Upon cAMP activation of the guanine nucleotide exchange factor (GEF) Epac, which acts on Rap1, Rap1 may be targeted to AF6, where it may either further stabilize junctions or disrupt ZO-1/AF6 association, resulting in untethering of a portion of connexons within a gap junction plaque and internalization of these connexons. SynGAP is shown because it is a GTPase activating protein (GAP) for Rap1 and is known to associate with MUPP1 at other subcellular locations, but as yet, neither Rap1 nor SynGAP has been examined for its presence at neuronal gap junctions
